One subsystem of Published model iJS747, a genome-scale metabolic model of Geobacter sulfurreducens PCA: 4 reactions and 3 genes.
The model file names no subsystems; reactions are grouped by the subsystem or pathway that their identifiers have in BiGG, VMH, KEGG or MetaCyc, so a group may be only a fragment of its pathway.

reaction | equation | compartment | EC | gene rule | PMID
phosphoglycerate dehydrogenase | 3pg + nad → 3php + h + nadh | cytoplasm | 1.1.1.95 | GSU1198 | -
phosphoserine transaminase | 3php + glu-L → akg + pser-L | cytoplasm | 2.6.1.52 | GSU3260 | -
phosphoserine phosphatase (L-serine) | h2o + pser-L → pi + ser-L | cytoplasm | 3.1.3.3 | - | -
L-serine deaminase | ser-L → nh4 + pyr | cytoplasm | 4.3.1.15, 4.3.1.17, 4.3.1.19 | GSU0486 | -

Genes: GSU1198, GSU3260, GSU0486

Subsystem: Glycine and Serine Metabolism